1,2-Diisohexadecanoyl-sn-glycerol (cpd15706) in ModelSEED biochemistry

formula C35H68O5, charge 0, mass 568.0

Formed in:
- H2O + 1,2-diisohexadecanoyl-sn-glycerol 3-phosphate <=> Phosphate + H+ + 1,2-Diisohexadecanoyl-sn-glycerol (rxn10243, EC 3.1.3.4)
Consumed in:
- ATP + 1,2-Diisohexadecanoyl-sn-glycerol <=> ADP + 1,2-diisohexadecanoyl-sn-glycerol 3-phosphate (rxn10258, EC 2.7.1.107)
- UDP-glucose + 1,2-Diisohexadecanoyl-sn-glycerol <=> UDP + H+ + Monoglucosyl-1,2 diisohexadecanoylglycerol (rxn10288)